Network Pharmacology-Based Strategy Combined with Molecular Docking and in vitro Validation Study to Explore the Underlying Mechanism of Huo Luo Xiao Ling Dan in Treating Atherosclerosis
Network Pharmacology-Based Strategy Combined with Molecular Docking and in vitro Validation Study to Explore the Underlying Mechanism of Huo Luo Xiao Ling Dan in Treating Atherosclerosis. Taoli Sun, et al. Drug Des Devel Ther. 2022;16:1621-1645. PMC9166517, F8

The map of MAPK signaling pathway. There are 31 target genes (red color) enriched in MAPK signaling pathway.

Text mining of the figure suggests these Homo sapiens genes: EGF, FAS, CD14, GRB2, TNF, TRADD, GALM, TRAF2, DAXX, ECSIT, DAO, GCK, HP, FLNA, MPI, NLK, JUND, MAX, SRF
Text mining of the figure suggests these Mus musculus genes: Egf, Fas, Cd14, Grb2, Tnf, Tradd, Galm, ras, Traf2, Daxx, Ecsit, Dao, Gck, Hp, ci, Flna, tp, Mpi, Nlk, ap, Apk, Jund, Max, Srf
